Organism: Sus scrofa (Pig)

Sub-pathway: (S)-allantoin from urate
Step 1 of 3: Uricase, gene UOX, UniProt P16164, EC 1.7.3.3
  urate + O2 + H2O = 5-hydroxyisourate + H2O2 [RHEA:21368]
  Location: Peroxisome
  Function: Catalyzes the oxidation of uric acid to 5-hydroxyisourate, which is further processed to form (S)-allantoin.

Pathway: urate degradation (purine metabolism) in Sus scrofa (Pig).
